SAH_riboswitch regulon
Burkholderia mallei ATCC 23344, RegPrecise 3

Biological process: Methionine metabolism
Effector: S-adenosylhomocysteine
Regulator family: RF01057
Regulog: SAH_riboswitch - Burkholderia
Regulator type: RNA regulatory element
Size: 3 genes in 1 operons
Method: comparative genomics reconstruction; positions are relative to the first gene's start codon

Regulated operons:
Operon ahcY-PF04020-metF
  Element: CGTTTCCGAGGAGCG... at -175 (score 46.5)
  ahcY (BMA2842): Adenosylhomocysteinase (EC 3.3.1.1)
  PF04020 (BMA2841): Predicted membrane protein
  metF (BMA2840): 5,10-methylenetetrahydrofolate reductase (EC 1.5.1.20)
